Organism: Mycobacterium tuberculosis (strain ATCC 25177 / H37Ra)

Sub-pathway: oxaloacetate from (S)-malate (quinone route)
Step 1 of 1: Probable malate:quinone oxidoreductase, gene mqo (MRA_2875), UniProt A5U6K4, EC 1.1.5.4
  (S)-malate + a quinone = a quinol + oxaloacetate [RHEA:46012]
  Cofactors: FAD
  Evidence for the pathway: by sequence model

Sub-pathway: succinate from 2-oxoglutarate (transferase route)
Step 1 of 2: Multifunctional 2-oxoglutarate metabolism enzyme, gene kgd (MRA_1256), UniProt A5U1U6, EC 2.2.1.5, 4.1.1.71, 1.2.4.2, 2.3.1.61
  glyoxylate + 2-oxoglutarate + H(+) = 2-hydroxy-3-oxoadipate + CO2 [RHEA:14341]
  2-oxoglutarate + H(+) = succinate semialdehyde + CO2 [RHEA:10524]
  N(6)-[(R)-lipoyl]-L-lysyl-[protein] + 2-oxoglutarate + H(+) = N(6)-[(R)-S(8)-succinyldihydrolipoyl]-L-lysyl-[protein] + CO2 [RHEA:12188]
  N(6)-[(R)-dihydrolipoyl]-L-lysyl-[protein] + succinyl-CoA = N(6)-[(R)-S(8)-succinyldihydrolipoyl]-L-lysyl-[protein] + CoA [RHEA:15213]
  Cofactors: Mg(2+), thiamine diphosphate
  Regulation: Alpha-ketoglutarate dehydrogenase and decarboxylase activities are inhibited by unphosphorylated GarA, and allosterically activated by acetyl-CoA, the main substrate of the TCA cycle.
  Function: Shows three enzymatic activities that share a first common step, the attack of thiamine-PP on 2-oxoglutarate (alpha-ketoglutarate, KG), leading to the formation of an enamine-thiamine-PP intermediate upon decarboxylation. Thus, displays KGD activity, catalyzing the decarboxylation from five-carbon 2-oxoglutarate to four-carbon succinate semialdehyde (SSA). Also catalyzes C-C bond formation between the activated aldehyde formed after decarboxylation of alpha-ketoglutarate and the carbonyl of glyoxylate (GLX), to yield 2-hydroxy-3-oxoadipate (HOA), which spontaneously decarboxylates to form 5-hydroxylevulinate (HLA). And is also a component of the 2-oxoglutarate dehydrogenase (ODH) complex, that catalyzes the overall conversion of 2-oxoglutarate to succinyl-CoA and CO(2). The KG decarboxylase and KG dehydrogenase reactions provide two alternative, tightly regulated, pathways connecting the oxidative and reductive branches of the TCA cycle (By similarity).

Sub-pathway: succinyl-CoA from 2-oxoglutarate (dehydrogenase route)
Step 1 of 1: Multifunctional 2-oxoglutarate metabolism enzyme, gene kgd (MRA_1256), UniProt A5U1U6, EC 2.2.1.5, 4.1.1.71, 1.2.4.2, 2.3.1.61
  glyoxylate + 2-oxoglutarate + H(+) = 2-hydroxy-3-oxoadipate + CO2 [RHEA:14341]
  2-oxoglutarate + H(+) = succinate semialdehyde + CO2 [RHEA:10524]
  N(6)-[(R)-lipoyl]-L-lysyl-[protein] + 2-oxoglutarate + H(+) = N(6)-[(R)-S(8)-succinyldihydrolipoyl]-L-lysyl-[protein] + CO2 [RHEA:12188]
  N(6)-[(R)-dihydrolipoyl]-L-lysyl-[protein] + succinyl-CoA = N(6)-[(R)-S(8)-succinyldihydrolipoyl]-L-lysyl-[protein] + CoA [RHEA:15213]
  Cofactors: Mg(2+), thiamine diphosphate
  Regulation: Alpha-ketoglutarate dehydrogenase and decarboxylase activities are inhibited by unphosphorylated GarA, and allosterically activated by acetyl-CoA, the main substrate of the TCA cycle.
  Function: Shows three enzymatic activities that share a first common step, the attack of thiamine-PP on 2-oxoglutarate (alpha-ketoglutarate, KG), leading to the formation of an enamine-thiamine-PP intermediate upon decarboxylation. Thus, displays KGD activity, catalyzing the decarboxylation from five-carbon 2-oxoglutarate to four-carbon succinate semialdehyde (SSA). Also catalyzes C-C bond formation between the activated aldehyde formed after decarboxylation of alpha-ketoglutarate and the carbonyl of glyoxylate (GLX), to yield 2-hydroxy-3-oxoadipate (HOA), which spontaneously decarboxylates to form 5-hydroxylevulinate (HLA). And is also a component of the 2-oxoglutarate dehydrogenase (ODH) complex, that catalyzes the overall conversion of 2-oxoglutarate to succinyl-CoA and CO(2). The KG decarboxylase and KG dehydrogenase reactions provide two alternative, tightly regulated, pathways connecting the oxidative and reductive branches of the TCA cycle (By similarity).

Sub-pathway: succinate from succinyl-CoA (ligase route)
Step 1 of 1: Succinate--CoA ligase [ADP-forming] subunit beta, gene sucC (MRA_0958), UniProt A5U0Z1, EC 6.2.1.5
  succinyl-CoA + ADP + phosphate => succinate + ATP + CoA [RHEA:17661]
  succinyl-CoA + GDP + phosphate => GTP + succinate + CoA [RHEA:22120]
  Cofactors: Mg(2+)
  Function: Succinyl-CoA synthetase functions in the citric acid cycle (TCA), coupling the hydrolysis of succinyl-CoA to the synthesis of either ATP or GTP and thus represents the only step of substrate-level phosphorylation in the TCA. The beta subunit provides nucleotide specificity of the enzyme and binds the substrate succinate, while the binding sites for coenzyme A and phosphate are found in the alpha subunit.
  Evidence for the pathway: by sequence model

Pathway: tricarboxylic acid cycle (carbohydrate metabolism) in Mycobacterium tuberculosis (strain ATCC 25177 / H37Ra).
